# Ptgr2, prostaglandin reductase 2 (Rattus norvegicus)

Lipid-related gene in the LIPID MAPS Proteome Database (LMP013170). Gene ID 299194. UniProt Q5BK81.

Synonyms: Zadh1;
Alternate names: prostaglandin reductase 2; PRG-2 {ECO:0000250 UniProtKB:Q8VDQ1}; ptgr2 {ECO:0000250 UniProtKB:Q8VDQ1}; zinc binding alcohol dehydrogenase, domain containing 1; prostaglandin reductase 2 {ECO:0000250 UniProtKB:Q8VDQ1}; zinc-binding alcohol dehydrogenase domain-containing protein 1; 15-oxoprostaglandin 13-reductase {ECO:0000250 UniProtKB:Q8VDQ1};
Map Location: 6q31
EC Number: 1.3.1.48
Catalytic Activity: 11-alpha-hydroxy-9,15-dioxoprost-5-enoate + NAD(P)(+) = (5Z)-(13E)-11-alpha-hydroxy-9,15-dioxoprosta-5,13- dienoate + NAD(P)H
Function: Functions as 15-oxo-prostaglandin 13-reductase and acts on 15-keto-PGE1, 15-keto-PGE2, 15-keto-PGE1-alpha and 15-keto- PGE2-alpha with highest activity towards 15-keto-PGE2. Overexpression represses transcriptional activity of PPARG and inhibits adipocyte differentiation (By similarity)
Similarity: Belongs to the NADP-dependent oxidoreductase L4BD family
Subcellular Location: Cytoplasm .
Subunit: Monomer
GO function: 13-prostaglandin reductase activity (IEA); 15-oxoprostaglandin 13-oxidase activity (ISS)
GO process: prostaglandin metabolic process (ISS)
GO component: cytoplasm (IEA)
Domains: Alcohol dehydrogenase superfamily, zinc-type; Alcohol dehydrogenase, C-terminal; GroES (chaperonin 10)-like; NAD(P)-binding domain